Propionyladenylate
KEGG compound C05983
Also called: Propionyl-adenosine monophosphate

## Properties
  Formula: C13H18N5O8P
  Exact mass: 403.0893
  Mol weight: 403.28

## Reactions
  Propionyladenylate + CoA <=> AMP + Propanoyl-CoA (R00926, EC 6.2.1.1, 6.2.1.17)
  ATP + Propanoate <=> Diphosphate + Propionyladenylate (R01354, EC 6.2.1.1, 6.2.1.17)

## Pathways
  Propanoate metabolism (map00640)

## Cross-references
  PubChem: 8261
  ChEBI: 62415
  J-GLOBAL: J1.735.026I
